RHEA:31027: abscisate beta-glucosyltransferase

Enzyme classification: EC 2.4.1.263, abscisate beta-glucosyltransferase
Equation: 2-trans-(+)-abscisate + UDP-alpha-D-glucose = beta-D-glucopyranosyl trans-(+)-abscisate + UDP
Left side:
- 2-trans-(+)-abscisate [(S)-2-trans-abscisate]: CHEBI:62421; formula C15H19O4, charge -1; SMILES CC1=CC(=O)CC(C)(C)[C@@]1(O)/C=C/C(C)=C/C(=O)[O-]
- UDP-alpha-D-glucose [UDP-α-D-glucose(2−)]: CHEBI:58885; formula C15H22N2O17P2, charge -2; SMILES O=c1ccn([C@@H]2O[C@H](COP(=O)([O-])OP(=O)([O-])O[C@H]3O[C@H](CO)[C@@H](O)[C@H](O)[C@H]3O)[C@@H](O)[C@H]2O)c(=O)[nH]1
Right side:
- beta-D-glucopyranosyl trans-(+)-abscisate [(S)-2-trans-abscisic acid β-D-glucopyranosyl ester]: CHEBI:62437; formula C21H30O9, charge 0; SMILES CC1=CC(=O)CC(C)(C)[C@@]1(O)/C=C/C(C)=C/C(=O)O[C@@H]1O[C@H](CO)[C@@H](O)[C@H](O)[C@H]1O
- UDP [UDP(3−)]: CHEBI:58223; formula C9H11N2O12P2, charge -3; SMILES O=c1ccn([C@@H]2O[C@H](COP(=O)([O-])OP(=O)([O-])[O-])[C@@H](O)[C@H]2O)c(=O)[nH]1
Reaction SMILES (left to right): CC1=CC(=O)CC(C)(C)[C@@]1(O)/C=C/C(C)=C/C(=O)[O-].O=C1C=CN([C@@H]2O[C@H](COP(=O)([O-])OP(=O)([O-])O[C@H]3O[C@H](CO)[C@@H](O)[C@H](O)[C@H]3O)[C@@H](O)[C@H]2O)C(=O)N1>>CC1=CC(=O)CC(C)(C)[C@@]1(O)/C=C/C(C)=C/C(=O)O[C@@H]1O[C@H](CO)[C@@H](O)[C@H](O)[C@H]1O.O=C1C=CN([C@@H]2O[C@H](COP(=O)([O-])OP(=O)([O-])[O-])[C@@H](O)[C@H]2O)C(=O)N1
Status: approved, chemically balanced.

Literature: PMID:12114582
